Organism: Homo sapiens
EC: 2.1.1.364
Location: Nucleus (Probable)
General function: Involved in DNA binding
Specific function: Histone methyltransferase. Methylates 'Lys-4' of histone H3 (H3K4me). H3K4me represents a specific tag for epigenetic transcriptional activation. Acts as a coactivator for estrogen receptor by being recruited by ESR1, thereby activating transcription.
Domains: PHD (PF00628), SET (PF00856), FYRC (PF05965), FYRN (PF05964)

Reactions:
S-Adenosylmethionine + L-lysine-[histone] = S-Adenosylhomocysteine + N(6)-methyl-L-lysine-[histone] (experimental data)
Protein lysine + S-Adenosylmethionine = Protein N6-methyl-L-lysine + S-Adenosylhomocysteine (experimental data; R03875)
S-Adenosylmethionine + Protein N6-methyl-L-lysine = S-Adenosylhomocysteine + Protein N6,N6-dimethyl-L-lysine (experimental data; R04866)
S-Adenosylmethionine + Protein N6,N6-dimethyl-L-lysine = S-Adenosylhomocysteine + Protein N6,N6,N6-trimethyl-L-lysine (experimental data; R04867)

Pathways:
Lysine degradation (map00310)

Associated metabolites:
S-Adenosylmethionine; L-Lysine; S-Adenosylhomocysteine

Gene Ontology:
Biological process: transcription, DNA-dependent; positive regulation of cell proliferation; response to estrogen stimulus; positive regulation of transcription from RNA polymerase II promoter; positive regulation of intracellular estrogen receptor signaling pathway; chromatin silencing; histone H3-K4 methylation; oocyte growth
Cellular component: histone methyltransferase complex
Component: nucleus; intracellular membrane-bounded organelle; membrane-bounded organelle; organelle
Function: cation binding; metal ion binding; binding; transition metal ion binding; zinc ion binding; protein binding; dna binding; ion binding; nucleic acid binding
Molecular function: zinc ion binding; metal ion binding; histone-lysine N-methyltransferase activity; transcription regulatory region DNA binding

References:
PMID 19608861, PMID 18669648, PMID 19690332, PMID 15302935, PMID 17081983, PMID 19413330, PMID 17525332, PMID 18220336, PMID 17500065, PMID 16603732, PMID 12482968, PMID 9247308, PMID 17707229, PMID 17851529, PMID 17761849

Protein: Histone-lysine N-methyltransferase MLL2 (gene MLL2, UniProt O14686, HMDBP09019, locus 12q13.12); also called ALL1-related protein, KMT2B, Lysine N-methyltransferase 2B, Myeloid/lymphoid or mixed-lineage leukemia protein 2, Lysine N-methyltransferase 2D, KMT2D